MNXR200465: reaction in the MetaNetX namespace

Reaction: alpha-D-Gal-(1->3)-beta-D-ManNAc-(1->3)-alpha-L-FucNAc-(1->3)-alpha-D-GalNAc-PP-Und + phosphoenolpyruvate = (S)-2,3-pyruvoyl-alpha-D-Gal-(1->3)-beta-D-ManNAc-(1->3)-alpha-L-FucNAc-(1->3)-alpha-D-GalNAc-PP-Und + phosphate
Mass and charge balanced.
EC numbers: 2.5.1

The same reaction in each source database:
- MetaCyc RXN-24003: phosphoenolpyruvate + alpha-D-Gal-(1->3)-beta-D-ManNAc-(1->3)-alpha-L-FucNAc-(1->3)-alpha-D-GalNAc-PP-Und => (S)-2,3-pyruvoyl-alpha-D-Gal-(1->3)-beta-D-ManNAc-(1->3)-alpha-L-FucNAc-(1->3)-alpha-D-GalNAc-PP-Und + phosphate
